Relations of Homo sapiens PDLIM3 in Comparative Toxicogenomics Database, through Pathway Commons
Pathway Commons computed the links between genes from records about chemicals. Many just mean that two genes share a chemical or a treatment in the cited papers.

PDLIM3 has its expression controlled by ESR1 [PMID 18310284]; ESR2 [PMID 18310284, 19059307]; NOG [PMID 27188386]; TGFB1 [PMID 30165855].
PDLIM3 has its state changed by OGA.
PDLIM3 is affected by 17beta-estradiol [PMID 14699072, 30165855, 31614463]; 5-aza-2'-deoxycytidine [PMID 23300844]; Arsenic [PMID 25304211]; CGP 52608 [PMID 28238834]; FR900359 [PMID 37730182]; N(alpha)-methyl-L-tryptophan [PMID 31054353]; N-Nitrosopyrrolidine [PMID 32234424]; N-methyl-4-phenylpyridinium [PMID 24810058]; O-methyleugenol [PMID 32234424]; Vitamin E [PMID 19244175]; acrylamide [PMID 28959563, 32763439]; aflatoxin B1 [PMID 30157460]; benzo[a]pyrene [PMID 22228805, 22316170, 26238291, 27901495, 32234424]; benzo[e]pyrene [PMID 30157460]; bisphenol A [PMID 30903817, 37567409]; butanal [PMID 26079696]; cisplatin [PMID 23300844]; copper(II) sulfate [PMID 19549813]; coumestrol [PMID 18310284]; cyclosporin A [PMID 25562108]; cylindrospermopsin [PMID 24921660]; cytarabine [PMID 21198554]; dorsomorphin [PMID 27188386]; doxorubicin [PMID 28940058, 29803840, 30031762]; entinostat [PMID 27188386].
PDLIM3 is affected by enzyme inhibitor [PMID 23301498]; etoposide [PMID 29397400]; methapyrilene [PMID 30157460]; methylmercury chloride [PMID 28001369]; nickel sulfate [PMID 22714537]; phenylmercury acetate [PMID 26272509, 27188386]; raloxifene hydrochloride [PMID 19059307]; sodium arsenite [PMID 28589171]; sunitinib [PMID 31533062]; tamoxifen [PMID 19059307]; tert-butyl hydroperoxide [PMID 15336504]; trichostatin A [PMID 24935251]; triclosan [PMID 30510588]; valproic acid [PMID 23179753, 24383497, 24896083, 24935251, 25192806, 25979313 and 3 more]; vanadyl sulfate [PMID 16330358].
PDLIM3 is in a complex with RORA.